PsrA regulon
Ralstonia eutropha H16, RegPrecise 3

Biological process: Fatty acid degradation
Effector: Oleate
Regulator family: TetR
Regulator locus tag: H16_A3736
Regulog: PsrA - Ralstonia
Regulator type: Transcription factor
Regulation mode: repressor
Size: 6 genes in 2 operons
Method: comparative genomics reconstruction; positions are relative to the first gene's start codon

Regulated operons:
- fabH-fabD-fabG-acpP-fabF. Site: CATCAAACGCGGGTATGATG at -200 (score 2.5). Genes: fabH (H16_A2569): 3-oxoacyl-[acyl-carrier-protein] synthase, KASIII (EC 2.3.1.41); fabD (H16_A2568): Malonyl CoA-acyl carrier protein transacylase (EC 2.3.1.39); fabG (H16_A2567): 3-oxoacyl-[acyl-carrier protein] reductase (EC 1.1.1.100); acpP (H16_A2566): Acyl carrier protein; fabF (H16_A2565): 3-oxoacyl-[acyl-carrier-protein] synthase, KASII (EC 2.3.1.41).
- psrA. Site: CTTCGTACAGCTGTTTCAAG at -104 (score 4). Genes: psrA (H16_A3736): Transcriptional regulator for fatty acid degradation PsrA, TetR family.
